Organism: Mus musculus
Source: miRTarBase
Content: experimentally tested microRNA to target interactions; genes are those of the organism named

Weak evidence from HITS-CLIP聽, PMID 24038734 (1):
- Igfbp4 (insulin-like growth factor binding protein 4)

microRNA: hsa-miR-6800-5p
